HDAC11 (histone deacetylase 11)
Signalling relations curated in SPIKE. Organism: Homo sapiens.

Member of: HDACs (family)
Interacts with: NELFCD (IP) [PMID 16169070]; COPS5 (IP) [PMID 16713569]; PHYHIP (IP) [PMID 16169070]; HDAC6 (IP) [PMID 16189514]; CDKN1A (IP) [PMID 16169070]